BREAKFIELD_ADJUSTED_XXX-MIR172DX1
Arabidopsis thaliana, PlantGSEA

Predicted and Adjusted targets of ath-miR172d-star according to Breakfield et al., Genome Research 2011.

Collection: other

Genes (21):
AT3G52100, AT5G35180, NAC038, CYP71B13, AT1G53600, AT1G49015, BGLU18, ACO3, AT2G03360, SAHH2, AT1G54355, AT1G65920, AT3G05050, AT1G16940, AT4G37895, MIR419, AT1G70780, TIF3B1, PBG1, AT4G01400, RPL4
